Recombinant Antigen of Type 2 Porcine Reproductive and Respiratory Syndrome Virus (PRRSV-2) Promotes M1 Repolarization of Porcine Alveolar Macrophages and Th1 Type Response
Recombinant Antigen of Type 2 Porcine Reproductive and Respiratory Syndrome Virus (PRRSV-2) Promotes M1 Repolarization of Porcine Alveolar Macrophages and Th1 Type Response. Rika Wahyuningtyas, et al. Vaccines (Basel). 2021 Sep;9(9):1009. PMC8473084, F5

Network displaying the predicted interaction of signaling pathways and cytokine-related genes affected by suppression of anti-inflammatory genes. (a) Relationship between enriched pathways enhanced by down-regulated genes in A1-challenged. Nodes represent each pathway; two nodes are connected if they share 20% or more genes. Darker nodes are more significantly enriched gene sets. Bigger nodes indicate larger gene sets. Thicker edges represent more overlapped genes. (b) Estrogen signaling pathways and (c) protein-protein interactions showing predicted interactions between proteins encoded by down-regulated differentially expressed genes. Nodes with different colors represent different enriched proteins. Filled nodes indicate that a 3D structure is predicted. Edges represent protein-protein association or contribute a shared function.

Candidate Homo sapiens genes, from OCR of the figure and alias matching: MAK, MAVS, CYLD, MX1, MX2, ISG15, UBE2L6, BCL2, PRKCD, POR, USP18, DAPK1
